ATP5F1D (Homo sapiens): relations recorded in Comparative Toxicogenomics Database
Gene-to-gene relations here were derived automatically, often by joining two papers through a shared chemical. They need not mean that one gene acts on the other.

ATP5F1D has its expression controlled by INS [PMID 28628672]; TP53 [PMID 15016801].
ATP5F1D is affected by 14-Deoxy-11,12-didehydroandrographolide [PMID 22101062]; 3-isobutyl-1-methyl-7H-xanthine [PMID 28628672]; 5-fluorouracil [PMID 34151400]; acrolein [PMID 32699268]; alpha-pinene [PMID 32699268]; aristolochic acid A [PMID 33212167]; benzo[a]pyrene [PMID 27901495]; bisphenol A [PMID 21786754, 25181051, 28628672, 30903817, 37567409]; carmustine [PMID 15980968]; cisplatin [PMID 27594783]; cyclosporin A [PMID 20106945, 25562108]; dexamethasone [PMID 28628672]; doxorubicin [PMID 29385562, 29803840]; ethyl methanesulfonate [PMID 23649840]; indometacin [PMID 28628672]; ivermectin [PMID 32959892]; lipopolysaccharide [PMID 31059760]; methyl methanesulfonate [PMID 23649840]; niclosamide [PMID 22576131]; ochratoxin A [PMID 17316727]; okadaic acid [PMID 19397276]; ozone [PMID 32699268]; paracetamol [PMID 22230336, 25704631, 31059760]; sodium arsenite [PMID 19072884, 34032870]; sunitinib [PMID 31533062].
ATP5F1D is affected by thimerosal [PMID 27188386]; valproic acid [PMID 29154799]; volatile organic compound [PMID 32699268]; zidovudine [PMID 16894629].